Pathway figure: Proposed signaling pathway by which cysteine‐rich protein 61 (Cyr61) reduces imatinib mesylate (IM)‐induced CML cell apoptosis
Paper: Cysteine‐rich protein 61 regulates the chemosensitivity of chronic myeloid leukemia to imatinib mesylate through the nuclear factor kappa B/Bcl‐2 pathway. Yanfang Song, et al. Cancer Sci. 2019 Aug;110(8):2421-2430. PMC6676106, F6

Caption: Proposed signaling pathway by which cysteine‐rich protein 61 (Cyr61) reduces imatinib mesylate (IM)‐induced CML cell apoptosis. Increased Cyr61 in the bone marrow from CML patients stimulates nuclear factor kappa B (NF‐κB) phosphorylation, then upregulates Bcl‐2 production, finally leading to decrease of IM‐induced CML cell apoptosis and insensitivity to IM
